cis-beta-D-Glucosyl-2-hydroxycinnamate (Homo sapiens): relations recorded in Recon X
These relations were computed from reaction records, so a cited paper may support only one of the underlying steps.

cis-beta-D-Glucosyl-2-hydroxycinnamate is used to produce D-glucopyranose [PMID 6796580]; cis-2-coumarate [PMID 6796580].